MNXR170020: reaction in the MetaNetX namespace

Reaction: reduced [NADPH--hemoprotein reductase] + O2 + lathosterol = oxidized [NADPH--hemoprotein reductase] + 7alpha,8alpha-epoxy-5alpha-cholestan-3beta-ol + H2O
Not balanced or not checked.
Compounds:
- reduced [NADPH--hemoprotein reductase] (MNXM1090405; rheaG:11964)
- O2 (MNXM735438; chebi:15379), O2, charge 0, SMILES O=O
- lathosterol (MNXM810; chebi:17168), C27H46O, charge 0, SMILES CC(C)CCC[C@@H](C)[C@H]1CC[C@H]2C3=CC[C@H]4C[C@@H](O)CC[C@]4(C)[C@H]3CC[C@]12C
- oxidized [NADPH--hemoprotein reductase] (MNXM1090406; rheaG:11965)
- 7alpha,8alpha-epoxy-5alpha-cholestan-3beta-ol (MNXM745145; chebi:137063), C27H46O2, charge 0, SMILES CC(C)CCC[C@@H](C)[C@H]1CC[C@@H]2[C@]1(C)CC[C@@H]1[C@@]3(C)CC[C@H](O)C[C@@H]3C[C@H]3O[C@]123
- H2O (WATER; mnx:WATER), H2O, charge 0, SMILES [H]O[H]

The same reaction in each source database:
- Rhea 53256: lathosterol + reduced [NADPH--hemoprotein reductase] + O2 = 7alpha,8alpha-epoxy-5alpha-cholestan-3beta-ol + oxidized [NADPH--hemoprotein reductase] + H2O + H(+)
